chlorophyll a degradation I (MetaCyc pathway; reactions matched in BKMS-react)

- chlorophyllase (EC 3.1.1.14) [Arabidopsis thaliana CLH1, CLH2]: chlorophyll + H2O = phytol + chlorophyllide
   note: natural substrates
   ids: KEGG R05618; MetaCyc CHLOROPHYLLASE-RXN,RXN-7738; SABIO-RK 12703,5216; BRENDA BR10645,BS363953
- red chlorophyll catabolite reductase (EC 1.3.7.12) [Arabidopsis thaliana RCCR]: primary fluorescent chlorophyll catabolite + 2 oxidized ferredoxin [iron-sulfur] cluster = red chlorophyll catabolite + 2 reduced ferredoxin [iron-sulfur] cluster + 2 H+
   note: natural substrates, generic, protein
   ids: KEGG R09032; MetaCyc RXN-7741; BRENDA BR48852
- magnesium dechelatase (EC 4.99.1.10) [Arabidopsis thaliana SGR1, SGR2, SGRL]: chlorophyllide a + 2 H+ = pheophorbide a + Mg2+
   note: natural substrates
   ids: KEGG R09033; MetaCyc RXN-7739; BRENDA BR52077
- pheophorbide a oxygenase (EC 1.14.15.17) [Arabidopsis thaliana PAO]; no enzyme assigned: pheophorbide a + 2 reduced ferredoxin [iron-sulfur] cluster + 2 H+ + O2 = epoxypheophorbide a + 2 oxidized ferredoxin [iron-sulfur] cluster + H2O
   note: natural substrates, generic, protein
   ids: MetaCyc RXN-17252; BRENDA BR51568
- pheophorbidase (EC 3.1.1.82): pheophorbide a + H2O = pyropheophorbide a + methanol + CO2
   note: two-step reaction (R08975+R08976); natural substrates
   ids: KEGG R08974; MetaCyc 3.1.1.82-RXN; BRENDA BR48854
-  (EC SPONTANEOUS); pheophorbide a oxygenase (EC 1.14.15.17) [Arabidopsis thaliana PAO]: epoxypheophorbide a + H2O = red chlorophyll catabolite
   note: natural substrates
   ids: MetaCyc RXN-17253; BRENDA BR51569
Gene names in square brackets are Swiss-Prot proteins with that EC number.